A compound

[Properties]
* Formula: C13H14N2O8
* Exact mass: 326.0750
* Mol weight: 326.26

[Classification]
* Phytochemical compounds > Amino acid related compounds > Betalains > Betaxanthins

This compound is Miraxanthin-II.
KEGG compound C08555

[Cross-references]
* CAS: 5375-63-3
* PubChem: 10748
* ChEBI: 230760 6946
* KNApSAcK: C00001596
* J-GLOBAL: J412.454E
